Text mining of the figure suggests these Homo sapiens genes: GPI, TPI1, PGK1, HDAC1, KLF4, PTEN, AKT1, BAD

Caption: Regulatory mechanisms of Brandt’s vole brain tissue in response to hypoxia. Under hypoxic conditions, Brandt’s voles may cope with hypoxia through three key mechanisms: (A) inhibition of vascular smooth muscle contraction to increase blood flow, (B) enhancing glycolysis to provide energy, and (C) activation of HDAC1 and the PI3K-Akt signaling pathway to reduce cell death. The schematic was created using the Generic Diagramming Platform (GDP) (https://biogdp.com/, accessed on 1 December 2024)
Paper: Integrative Proteomic and Phosphoproteomic Profiling Reveals Molecular Mechanisms of Hypoxic Adaptation in Brandt’s Voles (Lasiopodomys brandtii) Brain Tissue. Panqin Wang, et al. Cells. 2025 Apr;14(7). PMC11988865, F6
Pathway figure: Regulatory mechanisms of Brandt’s vole brain tissue in response to hypoxia
